Curated chemical-gene interactions, Comparative Toxicogenomics Database
Organism: Mus musculus

The compound results in increased expression of mRNA:
- Casp1, Ccl2, Il10, Il1b, Nlrp3, Nos2, Tnf (PMID 38000727)
- Cxcl1, Cxcl2, Il6 (PMID 22155782)

The compound results in increased secretion of protein:
- Ccl2, Il18, Il1b, Il6, Tnf (PMID 38000727)

The compound results in increased phosphorylation of protein:
- Mapk1, Mapk3, Nfkbia (PMID 23856402)

The compound results in increased expression of protein:
- Ager, Cd40 (PMID 23856402)

The compound results in decreased expression of mRNA:
- Arg1, Tgfb1 (PMID 38000727)

The compound results in increased activity of protein:
- Casp1 (PMID 38000727)
- Cat (PMID 23856402)

Interactions in context:
- CASP1 protein affects the reaction [the compound results in increased secretion of IL1B protein] (PMID 38000727)
- N-(1,2,3,5,6,7-hexahydro-S-indacen-4-ylcarbamoyl)-4-(2-hydroxy-2-propanyl)-2-furansulfonamide inhibits the reaction [the compound results in increased secretion of CCL2 protein] (PMID 38000727)
- TRPV1 gene mutant form inhibits the reaction [the compound results in increased expression of CXCL2 mRNA] (PMID 22155782)
- Cytochalasin D inhibits the reaction [the compound results in increased secretion of IL1B protein] (PMID 38000727)
- N-(1,2,3,5,6,7-hexahydro-S-indacen-4-ylcarbamoyl)-4-(2-hydroxy-2-propanyl)-2-furansulfonamide inhibits the reaction [the compound results in increased secretion of IL1B protein] (PMID 38000727)
- NLRP3 protein affects the reaction [the compound results in increased secretion of IL1B protein] (PMID 38000727)
- TNF protein affects the reaction [the compound results in increased secretion of IL1B protein] (PMID 38000727)
- N-(1,2,3,5,6,7-hexahydro-S-indacen-4-ylcarbamoyl)-4-(2-hydroxy-2-propanyl)-2-furansulfonamide inhibits the reaction [the compound results in increased secretion of IL6 protein] (PMID 38000727)
- the compound results in increased expression of and results in increased secretion of TNF protein (PMID 23856402)
- N-(1,2,3,5,6,7-hexahydro-S-indacen-4-ylcarbamoyl)-4-(2-hydroxy-2-propanyl)-2-furansulfonamide inhibits the reaction [the compound results in increased secretion of TNF protein] (PMID 38000727)

Effects on cell and tissue processes:
- the compound results in increased membrane lipid catabolic process, in RAW 264.7 Cells (PMID 23856402)
- the compound results in increased negative regulation of superoxide dismutase activity, in RAW 264.7 Cells (PMID 23856402)
- the compound results in increased nitric oxide biosynthetic process, in RAW 264.7 Cells (PMID 23856402)
- [the compound affects reactive oxygen species metabolic process] which results in increased abundance of Reactive Oxygen Species, in RAW 264.7 Cells (PMID 23856402)

Compound: Coal Ash (MeSH D060729)
